PRKCH (protein kinase C eta)
Homo sapiens, PhosphoSitePlus regulatory sites

Protein type: EC 2.7.11.13; KINASE; Kinase, protein; Protein kinase, AGC; Protein kinase, Ser/Thr (non-receptor)
UniProt: P24723

Modified sites with a known effect (2):
- T656 phosphorylation: IKEEPVLtPIDEGHL | domain Pkinase_C | function: protein stabilization; enzymatic activity, induced | process: DNA repair, induced; cell motility, induced; cell growth, induced; apoptosis, inhibited | PMID 34593629
- S675 phosphorylation: QDEFRNFsYVSPELQ | domain Pkinase_C | function: protein stabilization; enzymatic activity, induced | process: DNA repair, induced; cell motility, induced; cell growth, induced; apoptosis, inhibited | PMID 34593629
